# mmu-miR-320-3p

Organism: Mus musculus
Source: miRTarBase
Content: experimentally tested microRNA to target interactions; genes are those of the organism named

Repressed targets with strong evidence (8):
- Emilin2 (elastin microfibril interfacer 2): Luciferase reporter assay, Western blot (site gugaaaacuccaaagcuuuaa); PMID 22179046
- Cd36 (CD36 molecule): Luciferase reporter assay, Western blotting, Microarray, Immunoprecipitaion (IP), RNA-seq, ChIP-seq, qRT-PCR, In situ hybridization, Flow cytometry; PMID 31638474
- Coro1a (coronin, actin binding protein 1A): Flow, Luciferase reporter assay, qRT-PCR, Western blot; PMID 22925886
- Mmp9 (matrix metallopeptidase 9): Luciferase reporter assay, Western blot (site gggcucucucugcccaccgucc); PMID 22179046
- Ets2 (Ets proto-oncogene 2, transcription factor): Luciferase reporter assay, Western blot (site uguaauuuguaagaaagcuuua, uguaauuuguaagaaagcggga); PMID 22179046
- Hspb6 (heat shock protein family B (small) member 6): GFP reporter assay, Luciferase reporter assay, Western blot (site UAAGCCCUCUCCCAGCUUUC, UAAGCCCUCUCCGACACAAC); PMID 19380620
- Sf1 (splicing factor 1): Flow cytometry, Luciferase reporter assay, Western blot, qRT-PCR, Immunohistochemistry; PMID 24828505
- E2f1 (E2F transcription factor 1): Flow cytometry, Luciferase reporter assay, Western blot, qRT-PCR, Immunohistochemistry; PMID 24828505

Weak evidence from HITS-CLIP, PMID 21258322 (1):
Cplx2

Weak evidence from HITS-CLIP, PMID 23142080 (7):
- Bicd2 (BICD cargo adaptor 2)
- Fam168b (family with sequence similarity 168, member B)
- Fosl2 (fos-like antigen 2)
- Gns (glucosamine (N-acetyl)-6-sulfatase)
- Igf2bp3 (insulin-like growth factor 2 mRNA binding protein 3)
- Serpine1 (serine (or cysteine) peptidase inhibitor, clade E, member 1)
- Slc60a1 (solute carrier family 60 member 1)

Weak evidence from HITS-CLIP, PMID 23597149 (2):
Synb, Tmem236

Weak evidence from HITS-CLIP, PMID 25083871 (9):
Ccdc121rt1, Cpd, Cyp1a2, Itga9, P2ry1, Prickle2, Spry4, Unc5c, Zzz3
